chrysophanic acid
Homo sapiens, Comparative Toxicogenomics Database, MeSH C027113

Chrysophanic acid results in decreased activity of protein:
- CYP1A1, CYP1A2, CYP1B1, CYP2C9, SULT1A1 (PMID 27633141)
- SLC22A6, SLC22A8 (PMID 29045746)

Chrysophanic acid results in decreased phosphorylation of protein:
- AKT1, MAPK1, MAPK3, RPS6, RPS6KB1 (PMID 30300626)

Chrysophanic acid results in increased expression of protein:
- BAK1, BAX, DDIT3, ERN1 (PMID 30300626)

Chrysophanic acid results in increased phosphorylation of protein:
- EIF2AK3, EIF2S1 (PMID 30300626)

Chrysophanic acid affects the phosphorylation of protein:
- MAPK14, MAPK8 (PMID 30300626)

Chrysophanic acid results in decreased expression of protein:
- PCNA (PMID 30300626)

Interactions in context:
- chrysophanic acid inhibits the reaction [Tetrachlorodibenzodioxin results in increased activity of AHR protein] (PMID 19269596)
- CYP1A2 protein results in increased metabolism of chrysophanic acid (PMID 29698620)
- [CYP1A2 protein results in increased metabolism of chrysophanic acid] which results in increased chemical synthesis of 2-hydroxychrysophanol (PMID 29698620)
- CYP2B6 protein results in increased metabolism of chrysophanic acid (PMID 29698620)
- [CYP2B6 protein results in increased metabolism of chrysophanic acid] which results in increased chemical synthesis of aloe emodin (PMID 29698620)
- CYP3A4 protein results in increased chemical synthesis of chrysophanic acid metabolite (PMID 29698620)
- CYP3A4 protein results in increased metabolism of chrysophanic acid (PMID 29698620)
- [CYP3A4 protein results in increased metabolism of chrysophanic acid] which results in increased chemical synthesis of 2-hydroxychrysophanol (PMID 29698620)
- [CYP3A4 protein results in increased metabolism of chrysophanic acid] which results in increased chemical synthesis of aloe emodin (PMID 29698620)
- Acetylcysteine inhibits the reaction [chrysophanic acid results in increased phosphorylation of EIF2AK3 protein] (PMID 30300626)
- Acetylcysteine inhibits the reaction [chrysophanic acid results in increased phosphorylation of EIF2S1 protein] (PMID 30300626)
- UGT1A9 protein results in increased glucuronidation of chrysophanic acid (PMID 24854283)

Effects on cell and tissue processes:
- chrysophanic acid results in increased apoptotic process, in MCF-7 Cells (PMID 30300626)
- chrysophanic acid results in increased apoptotic process, in Breast, Cell Line, Tumor (PMID 30300626)
- chrysophanic acid results in increased calcium ion import into cytosol, in MCF-7 Cells (PMID 30300626)
- chrysophanic acid results in increased calcium ion import into cytosol, in Breast, Cell Line, Tumor (PMID 30300626)
- 2-(4-morpholinyl)-8-phenyl-4H-1-benzopyran-4-one promotes the reaction [chrysophanic acid results in decreased cell population proliferation], in Breast, Cell Line, Tumor (PMID 30300626)
- 2-(4-morpholinyl)-8-phenyl-4H-1-benzopyran-4-one promotes the reaction [chrysophanic acid results in decreased cell population proliferation], in MCF-7 Cells (PMID 30300626)
- [Acetylcysteine co-treated with chrysophanic acid] results in decreased cell population proliferation, in Breast, Cell Line, Tumor (PMID 30300626)
- [Acetylcysteine co-treated with chrysophanic acid] results in decreased cell population proliferation, in MCF-7 Cells (PMID 30300626)
- [chrysophanic acid co-treated with SB 203580] results in decreased cell population proliferation, in Breast, Cell Line, Tumor (PMID 30300626)
- chrysophanic acid results in decreased cell population proliferation, in MCF-7 Cells (PMID 30300626)
- chrysophanic acid results in decreased cell population proliferation, in Breast, Cell Line, Tumor (PMID 30300626)
- pyrazolanthrone inhibits the reaction [chrysophanic acid results in decreased cell population proliferation], in Breast, Cell Line, Tumor (PMID 30300626)
- pyrazolanthrone inhibits the reaction [chrysophanic acid results in decreased cell population proliferation], in MCF-7 Cells (PMID 30300626)
- SB 203580 inhibits the reaction [chrysophanic acid results in decreased cell population proliferation], in MCF-7 Cells (PMID 30300626)
- U 0126 promotes the reaction [chrysophanic acid results in decreased cell population proliferation], in Breast, Cell Line, Tumor (PMID 30300626)
- U 0126 promotes the reaction [chrysophanic acid results in decreased cell population proliferation], in MCF-7 Cells (PMID 30300626)
- chrysophanic acid results in increased cellular response to DNA damage stimulus, in MCF-7 Cells (PMID 30300626)
- chrysophanic acid results in increased cellular response to DNA damage stimulus, in Breast, Cell Line, Tumor (PMID 30300626)
- chrysophanic acid results in increased lipid catabolic process, in MCF-7 Cells, Cytosol (PMID 30300626)
- chrysophanic acid results in increased lipid catabolic process, in Breast, Cell Line, Tumor, Cytosol (PMID 30300626)
- chrysophanic acid results in decreased melatonin metabolic process, in Microsomes, Liver (PMID 27633141)
- chrysophanic acid results in decreased melatonin metabolic process, in Liver, Cytosol (PMID 27633141)
- chrysophanic acid results in decreased melatonin metabolic process, in Hepatocytes, Cells, Cultured (PMID 27633141)
- chrysophanic acid results in increased positive regulation of cytosolic calcium ion concentration, in Lung, Cell Line, Tumor (PMID 22848001)
- chrysophanic acid results in decreased positive regulation of mitochondrial membrane potential, in Lung, Cell Line, Tumor (PMID 22848001)
- chrysophanic acid results in increased positive regulation of necrotic cell death, in Lung, Cell Line, Tumor (PMID 22848001)
- chrysophanic acid results in increased positive regulation of reactive oxygen species biosynthetic process, in Lung, Cell Line, Tumor (PMID 22848001)
- chrysophanic acid results in increased positive regulation of release of cytochrome c from mitochondria, in Lung, Cell Line, Tumor (PMID 22848001)
- [Acetylcysteine co-treated with chrysophanic acid] results in increased reactive oxygen species biosynthetic process, in Breast, Cell Line, Tumor, Cytosol (PMID 30300626)
- [Acetylcysteine co-treated with chrysophanic acid] results in increased reactive oxygen species biosynthetic process, in MCF-7 Cells, Cytosol (PMID 30300626)
- chrysophanic acid results in increased reactive oxygen species biosynthetic process, in MCF-7 Cells, Cytosol (PMID 30300626)
- chrysophanic acid results in increased reactive oxygen species biosynthetic process, in Breast, Cell Line, Tumor, Cytosol (PMID 30300626)
- chrysophanic acid affects regulation of mitochondrial membrane potential, in MCF-7 Cells (PMID 30300626)
- chrysophanic acid affects regulation of mitochondrial membrane potential, in Breast, Cell Line, Tumor (PMID 30300626)
